Type: synthetic organic

Targets:
OATP1A2 [SLCO1A2] (non-selective; human)
OATP1B1 [SLCO1B1] (non-selective; human)
OATP1C1 [SLCO1C1] (non-selective; human)
OATP2B1 [SLCO2B1] (non-selective; human)
OATP3A1 [SLCO3A1] (non-selective; human)
OATP4A1 [SLCO4A1] (non-selective; human)

Ligand: [3H]estrone-3-sulphate